PRDM8: innate immunity interactions
Curated in InnateDB. Organism: Homo sapiens.

- PRDM8 interacts with CREB1 (physical association; PRDM8 dna). chromatin immunoprecipitation array, lymphocyte, chronic myeloid leukemia cell line, PMID 18160048
- PRDM8 interacts with LYL1 (physical association; PRDM8 dna). chromatin immunoprecipitation array, lymphocyte, chronic myeloid leukemia cell line, PMID 18160048